# methane/ammonia monooxygenase subunit C
KEGG ortholog K10946
Symbol: pmoC-amoC

Reactions catalysed:
  Ammonia + Oxygen + Ubiquinol <=> Hydroxylamine + H2O + Ubiquinone (R00148)
  Methane + Hydroquinone + Oxygen <=> Methanol + Quinone + H2O (R09518)

Pathways:
  Methane metabolism (map00680)
  Nitrogen metabolism (map00910)
  Metabolic pathways (map01100)
  Microbial metabolism in diverse environments (map01120)
  Carbon metabolism (map01200)
  Nitrogen cycle (map01310)

Modules:
  Methane oxidation, methanotroph, methane => formaldehyde (M00174)
  Nitrification, ammonia => nitrite (M00528)
  Complete nitrification, comammox, ammonia => nitrite => nitrate (M00804)
  Nitrogen cycle (M01069)

References:
  Stolyar S et al. Role of multiple gene copies in particulate methane monooxygenase activity in the methane-oxidizing bacterium Methylococcus capsulatus Bath. Microbiology 145 ( Pt 5):1235-1244 (1999) doi:10.1099/13500872-145-5-1235
  Norton JM et al. Diversity of ammonia monooxygenase operon in autotrophic ammonia-oxidizing bacteria. Arch Microbiol 177:139-49 (2002) doi:10.1007/s00203-001-0369-z
